Organism: Homo sapiens
Category: Drug Action

## Description
Tocainide is an orally active class 1b antiarrhythmic agent that interferes with cardiac sodium channels and typically used to treat ventricular arrhythmias. It is used to treat conditions including sustained ventricular tachycardia, ventricular pre-excitation and cardiac dysrhythmias. Tocainide acts in neurons where it inhibits voltage gated sodium channels in the pre synaptic neurons. In neurons, voltage gated sodium channels allow sodium to come into the neuron triggering the depolarization phase. the potassium channels are responsible for the repolarization phase to bring the neuron back to resting potential. The action potentials created travel down the axon of the neuron and at the nerve terminal, calcium channels open, allowing calcium to enter the cell. Calcium entry causes synaptic vesicles containing neurotransmitters like glutamate to fuse with the membrane and expel the neurotransmitter into the synapse. Glutamate binds to AMPA and NMDA receptor on the post synaptic neurons where they cause excitation of the neuron. By blocking the voltage gated sodium channels, carbamazepine prevents the depolarization phase, inhibiting action potential generation and the release of excitatory neurotransmitter like glutamate. Pre and post synaptic neuronal firing are therefore reduced. Tocainide works as a “use-dependent” block. This means that it preferentially binds to channels that are being opened. In neurons that are repetitively firing, their sodium channels are being opened more often, and as a result, tocainide is able to produce a greater block in these neurons. It also possesses some anticholinergic and local anesthetic properties. Side effects of tocainide include nausea, vomiting, headaches, feeling dizzy, or feeling hot and flushed.

## Proteins
Glutamate receptor 1 (GRIA1, P42261); Glutamate receptor 2 (GRIA2, P42262); Glutamate [NMDA] receptor subunit epsilon-1 (GRIN2A, Q12879); Glutamate [NMDA] receptor subunit zeta-1 (GRIN1, Q05586); Glutamate [NMDA] receptor subunit epsilon-3 (GRIN2C, Q14957); Glutamate [NMDA] receptor subunit epsilon-2 (GRIN2B, Q13224); Glutamate [NMDA] receptor subunit epsilon-4 (GRIN2D, O15399); Glutamate [NMDA] receptor subunit 3A (GRIN3A, Q8TCU5); Glutamate [NMDA] receptor subunit 3B (GRIN3B, O60391); Sodium channel protein type 5 subunit alpha (SCN5A, Q14524); Potassium voltage-gated channel subfamily D member 2 (KCND2, Q9NZV8); Kv channel-interacting protein 2 (KCNIP2, Q9NS61); Voltage-dependent P/Q-type calcium channel subunit alpha-1A (CACNA1A, O00555); Voltage-dependent L-type calcium channel subunit beta-1 (CACNB1, Q02641); Voltage-dependent calcium channel subunit alpha-2/delta-2 (CACNA2D2, Q9NY47); Voltage-dependent T-type calcium channel subunit alpha-1H (CACNA1H, O95180); Voltage-dependent T-type calcium channel subunit alpha-1G (CACNA1G, O43497)

## Compounds and other labels in the diagram
Calcium; Inhibition; Potassium; Sodium; Tocainide

## References
PMID 29126136, PMID 30000176, PMID 3928308, PMID 6411445, PMID 9843794, PMID 10470851, PMID 10551270, PMID 11287421, PMID 10676964, PMID 11263977, PMID 11176968, PMID 10049321, PMID 8898206, PMID 1385409, PMID 1309651, PMID 7916667, PMID 9880589, PMID 10766861, PMID 10762351

Pathway: Tocainide Sodium Channel Antiepileptic Action Pathway (SMP0126266, PW127855)